Sarcomere_organization
Type: phenotype
Organism: Homo sapiens
Identifier: SIGNOR-PH165

Curated causal relations that act on it:
TCAP (Telethonin) up-regulates the activity of Sarcomere_organization (phenotype) by binding.
  Evidence (PMID 9804419; Homo sapiens, skeletal muscle): The giant muscle protein titin (connectin) is essential in the temporal and spatial control of the assembly of the highly ordered sarcomeres (contractile units) of striated muscle.